Isogloboside i-Forssman
=======================

SwissLipids class SLM:000758321.
Synonyms: alpha-D-GalNAc-(1->3)-beta-D-GalNAc-(1->3)-alpha-D-Gal-(1->3)-beta-D-Gal-(1->4)-beta-D-Glc-(1<->1')-Cer
Parent class: Isogloboside
Formula: C38H63N3O28R2
SMILES: O([C@@H]1[C@H](O[C@@H](OC[C@@H]([C@@H](*)O)NC(=O)*)[C@@H]([C@H]1O)O)CO)[C@@H]2O[C@@H]([C@@H]([C@@H]([C@H]2O)O[C@H]3O[C@@H]([C@@H]([C@@H]([C@H]3O)O[C@H]4[C@@H]([C@H]([C@H]([C@@H](CO)O4)O)O[C@@H]5[C@@H]([C@H]([C@H]([C@@H](CO)O5)O)O)NC(C)=O)NC(C)=O)O)CO)O)CO
ChEBI: CHEBI:140821
Subclasses: Isogloboside i-Forssman (d18:0); Isogloboside i-Forssman (d18:1(4E)); Isogloboside i-Forssman (t18:0)